Increase, Progesterone resistance leads to Increase, Inflammation
Key event relationship 3835, AOP-Wiki
Upstream event: Increase, Progesterone resistance
Downstream event: Increase, Inflammation

Sex: Female (high)

Part of:
- AhR activation leading to endometriosis (AOP 577)